MNXR135182: Steroid,reduced-adrenal-ferredoxin:oxygen oxidoreductase (11-hydroxylating)

Reaction: an 11beta-hydroxysteroid + an oxidized adrenodoxin + H2O = O2 + Steroid + a reduced  adrenodoxin
Not balanced or not checked.
Compounds:
- an 11beta-hydroxysteroid (MNXM10699; chebi:35346), C19H31O*, charge 0, SMILES [*]C1CCC2C3CCC4CCCCC4(C)C3[C@@H](O)CC12C
- an oxidized adrenodoxin (MNXM1195; metacycM:Oxidized-adrenal-ferredoxins), Fe2S2*8, charge 2, SMILES [*][*][Fe+3]1([*][*])[S-2][Fe+3]([*][*])([*][*])[S-2]1
- H2O (WATER; mnx:WATER), H2O, charge 0, SMILES [H]O[H]
- O2 (MNXM735438; chebi:15379), O2, charge 0, SMILES O=O
- Steroid (MNXM739432; seedM:cpd11661)
- a reduced  adrenodoxin (MNXM804; metacycM:Reduced-adrenal-ferredoxins), Fe2S2*8, charge 1, SMILES [*][*][Fe+2]1([*][*])[S-2][Fe+3]([*][*])([*][*])[S-2]1
EC numbers: 1.14.15.4 (steroid 11beta-monooxygenase)

The same reaction in each source database:
- ModelSEED rxn06230 (Steroid,reduced-adrenal-ferredoxin:oxygen oxidoreductase (11-hydroxylating); R02726): O2 + Steroid + Reduced adrenodoxin = H2O + Oxidized adrenodoxin + 11beta-Hydroxysteroid
